MNXR101318: M4C phosphoethanolaminyl transferase, endoplasmic reticulum

Reaction: phosphatidylethanolamine + (trimannosyl),(phosphoethanolaminyl)-mannosyl-glucosaminyl-acylphosphatidylinositol (M4C) = ({[(mannosyl),(phosphoethanolaminyl)]-dimannosyl},{phosphoethanolaminyl})-mannosyl-glucosaminyl-acylphosphatidylinositol (M4B) + Diacylglycerol (homo sapiens)
Not balanced or not checked.
Compounds:
- phosphatidylethanolamine (MNXM115; chebi:16038), C7H12NO8P*2, charge 0, SMILES [*]C(=O)OCC(COP(=O)(O)OCCN)OC([*])=O
- (trimannosyl),(phosphoethanolaminyl)-mannosyl-glucosaminyl-acylphosphatidylinositol (M4C) (MNXM7949; biggM:m3emgacpail_hs)
- ({[(mannosyl),(phosphoethanolaminyl)]-dimannosyl},{phosphoethanolaminyl})-mannosyl-glucosaminyl-acylphosphatidylinositol (M4B) (MNXM6024; biggM:mem2emgacpail_hs)
- Diacylglycerol (homo sapiens) (MNXM738565; biggM:dag_hs), C47H68O5, charge 0, SMILES CCC=CC/C=C\C/C=C\C/C=C\C/C=C\CC=CCCC(=O)OC[C@H](CO)OC(=O)CC/C=C\C/C=C\C/C=C\C/C=C\C/C=C\C/C=C\CC

The same reaction in each source database:
- BiGG M4CET3er (M4C phosphoethanolaminyl transferase, endoplasmic reticulum): Diacylglycerol (homo sapiens) + ({[(mannosyl),(phosphoethanolaminyl)]-dimannosyl},{phosphoethanolaminyl})-mannosyl-glucosaminyl-acylphosphatidylinositol (M4B) = (trimannosyl),(phosphoethanolaminyl)-mannosyl-glucosaminyl-acylphosphatidylinositol (M4C) + Phosphatidylethanolamine (homo sapiens)
